A biochemical reaction

## Equation
11-Deoxycorticosterone + 2 Reduced ferredoxin + Oxygen + 2 H+ <=> Corticosterone + 2 Oxidized ferredoxin + H2O

## Compounds
H2O (C00001, H2O)
Oxygen (C00007, O2)
H+ (C00080, H)
Reduced ferredoxin (C00138)
Oxidized ferredoxin (C00139)
Corticosterone (C02140, C21H30O4)
11-Deoxycorticosterone (C03205, C21H30O3)

## Substrate-product pairs
Corticosterone / 11-Deoxycorticosterone (RC00661)

## Pathways
Steroid hormone biosynthesis (map00140)
Metabolic pathways (map01100)

## Modules
C21-Steroid hormone biosynthesis, progesterone => corticosterone/aldosterone (M00108)

Name of this reaction: 11-deoxycorticosterone,reduced ferredoxin:oxygen oxidoreductase (11-hydroxylating)
KEGG reaction R03851

## Enzymes
1.99.1.8 Deleted entry (EC 1.14.15.4)

## Orthologs
steroid 11beta-monooxygenase (CYP11B1, K00497): human CYP11B1
steroid 11beta-monooxygenase / corticosterone 18-monooxygenase (CYP11B2, K07433): human CYP11B2
